Caption: Dysregulation of JAK/STAT signaling pathway and other cellular functions in schizophrenia. The schematic diagram of the JAK/STAT signaling pathway is shown in the middle. The normal condition is depicted on the left, where no dysregulation is observed in the JAK/STAT pathway, and the cellular functions controlled by the JAK/STAT pathway (including inflammation, immune regulation and response, hematopoiesis, apoptosis, differentiation, proliferation, metabolic actions, cell cycle, and transcriptional and epigenetic regulation) are in homeostasis. In schizophrenia (on the right), upon dysregulation of the JAK/STAT and other pathways, metabolic, transcriptional and epigenetic dysregulation, chronic stress, depression, neurodegeneration, neuronal dysfunction and apoptosis, synaptic loss, inflammation and dysregulated ncRNAs are observed. JAK/STAT, Janus kinase/signal transducer and activator of transcription; ncRNA, non-coding RNAs. The figure was created using BioRender (https://BioRender.com)
Paper: Janus kinase/signal transducer and activator of transcription pathway in schizophrenia (Review). Emmanouil Rizos, et al. Biomed Rep. 2026 Jan;24(1). PMC12679814, F1
Pathway figure: Dysregulation of JAK/STAT signaling pathway and other cellular functions in schizophrenia
